Receptor: NONE
Organism: Mus musculus

Ligands in cell-cell communication lists:
1. Cst3 (Cystatin-C): listed by Yuzwa 2016
2. Fjx1 (Four-jointed box protein 1): listed by Yuzwa 2016
3. Gap43 (Neuromodulin): listed by Yuzwa 2016
4. Gmfg (Glia maturation factor gamma): listed by Yuzwa 2016
5. Habp2 (Factor VII-activating protease): listed by Yuzwa 2016
6. Igfbpl1 (Insulin-like growth factor-binding protein-like 1): listed by Yuzwa 2016
7. Metrn (Meteorin): listed by Yuzwa 2016
8. Nell2 (Protein kinase C-binding protein NELL2): listed by Yuzwa 2016
9. Nenf (Neudesin): listed by Yuzwa 2016
10. Pcsk1n (ProSAAS): listed by Yuzwa 2016
11. Pdap1 (28 kDa heat- and acid-stable phosphoprotein): listed by Yuzwa 2016
12. Ppia (Peptidyl-prolyl cis-trans isomerase A): listed by Yuzwa 2016
13. Prdx2 (Peroxiredoxin-2): listed by Yuzwa 2016
14. Prdx6 (Peroxiredoxin-6): listed by Yuzwa 2016
15. Psip1 (PC4 and SFRS1-interacting protein): listed by Yuzwa 2016
16. Rtn1 (Reticulon-1): listed by Yuzwa 2016
17. Scg3 (Secretogranin-3): listed by Yuzwa 2016
18. Scg5 (Neuroendocrine protein 7B2): listed by Yuzwa 2016
19. Scrn1 (Secernin-1): listed by Yuzwa 2016
20. Sema7a (Semaphorin-7A): listed by Yuzwa 2016
21. Serpinh1 (Serpin H1): listed by Yuzwa 2016
22. Sez6 (Seizure protein 6): listed by Yuzwa 2016
23. Sez6l (Seizure 6-like protein): listed by Yuzwa 2016
24. Smoc1 (SPARC-related modular calcium-binding protein 1): listed by Yuzwa 2016
25. Sparc (SPARC): listed by Yuzwa 2016
26. Sparcl1 (SPARC-like protein 1): listed by Yuzwa 2016
27. Timp2 (Metalloproteinase inhibitor 2): listed by Yuzwa 2016